ebpl, emopamil binding protein-like (Danio rerio)
=================================================

Lipid-related gene in the LIPID MAPS Proteome Database (LMP012215). Gene ID 768138. UniProt Q08BG2.

Synonyms: wu:fb64e04; zgc:153789; si:dz79f24.4
GO function: cholestenol delta-isomerase activity (IEA)
GO process: sterol metabolic process (IEA)
GO component: integral component of membrane (IEA)
Domains: Emopamil-binding protein